NFIA (nuclear factor I A)
Homo sapiens, TRRUST v2

Content: regulatory links found by sentence-based text mining and checked by hand

Repressed targets (1):
- CDKN1A (cyclin dependent kinase inhibitor 1A): PMID 17130157

Targets, direction not stated (1):
- PCK2 (phosphoenolpyruvate carboxykinase 2, mitochondrial): PMID 10085123
